# SARS-CoV INNATE RESPONSE TO dsRNA
Organism: Homo sapiens
SIGNOR pathway: SIGNOR-SCISOVGView

Double-stranded RNA (dsRNA) is generated during replication of positive -strand RNA and DNA viruses. The innate immune response pathway is activated in response to HCoV infection by dsRNA-sensing molecules that reside in the cytoplasm of host cells. Once these sensors are activated, they interact with the mitochondrial membrane protein MAVS (mitochondrial antiviral) which in turn stimulates the activation of the TBK1 and IKKɛ kinases. Once activated, these kinases upregulate the activity of crucial transcription factors including interferon regulatory factor 3 (IRF3) and nuclear factor kappa-light-chain-enhancer of activated B cells (NF-κB). Both IRF3 and NF-kB synergistically promote the immune response and the production of type I interferons (IFN-Is). Several viral proteins have been shown to modulate this response. The molecular mechanisms however are not understood

Causal relations, from stimulus to outcome:
ORF4b (Non-structural protein ORF4b, Betacoronavirus England 1) down-regulates the activity of IKBKE by binding.
  Evidence (PMID 26631542; Homo sapiens): Previous studies have shown that MERS-CoV ORF4b antagonizes the early antiviral alpha/beta interferon (IFN-α/β) response, which may significantly contribute to MERS-CoV pathogenesis; however, the underlying mechanism is poorly understood. Here, we found that ORF4b in the cytoplasm could specifically bind to TANK binding kinase 1 (TBK1) and IκB kinase epsilon (IKKε), suppress the molecular interaction between mitochondrial antiviral signaling protein (MAVS) and IKKε, and inhibit IFN regulatory factor 3 (IRF3) phosphorylation and subsequent IFN-β production. these results indicate that MERS-CoV ORF4b inhibits the induction of type I IFN through a direct interaction with IKKε/TBK1 in the cytoplasm

ORF4b (Non-structural protein ORF4b, Betacoronavirus England 1) down-regulates the activity of TBK1 by binding.
  Evidence (PMID 26631542; Homo sapiens, HEK-293 cell): Previous studies have shown that MERS-CoV ORF4b antagonizes the early antiviral alpha/beta interferon (IFN-α/β) response, which may significantly contribute to MERS-CoV pathogenesis; however, the underlying mechanism is poorly understood. Here, we found that ORF4b in the cytoplasm could specifically bind to TANK binding kinase 1 (TBK1) and IκB kinase epsilon (IKKε), suppress the molecular interaction between mitochondrial antiviral signaling protein (MAVS) and IKKε, and inhibit IFN regulatory factor 3 (IRF3) phosphorylation and subsequent IFN-β production. these results indicate that MERS-CoV ORF4b inhibits the induction of type I IFN through a direct interaction with IKKε/TBK1 in the cytoplasm

Host translation inhibitor nsp1 (Replicase polyprotein 1ab, Severe acute respiratory syndrome-related coronavirus) down-regulates the activity of IRF3 (indirect).
  Evidence (PMID 17715225; Homo sapiens): SARS-CoV nsp1 inhibits virus-dependent activation of IRF3 and IRF7.

Papain-like proteinase (Replicase polyprotein 1ab, Severe acute respiratory syndrome-related coronavirus) down-regulates the activity of IRF3 by binding.
  Evidence (PMID 17761676; Homo sapiens): PLpro interacts with IRF-3, and inhibits the phosphorylation and nuclear translocation of IRF-3, thereby disrupting the activation of type I IFN responses through either Toll-like receptor 3 or retinoic acid inducible gene I/melanoma differentiation-associated gene 5 pathways.

Papain-like proteinase (Replicase polyprotein 1ab, Severe acute respiratory syndrome-related coronavirus) down-regulates the activity of IRF3 by deubiquitination.
  Evidence (PMID 25481026; Homo sapiens): Here we show that PLpro also inhibits IRF3 activation at a step after phosphorylation and that this inhibition is dependent on the de-ubiquitination (DUB) activity of PLpro. We found that PLpro is able to block the type I IFN induction of a constitutively active IRF3, but does not inhibit IRF3 dimerization, nuclear localization or DNA binding. However, inhibition of PLpro's DUB activity by mutagenesis blocked the IRF3 inhibition activity of PLpro, suggesting a role for IRF3 ubiquitination in induction of a type I IFN innate immune response.

Papain-like proteinase (Replicase polyprotein 1ab, Severe acute respiratory syndrome-related coronavirus) down-regulates the activity of STING1 by binding.
  Evidence (PMID 22312431; Homo sapiens): Here we show that human coronavirus (HCoV) NL63 and severe acute respiratory syndrome (SARS) CoV papain-like proteases (PLP) antagonize innate immune signaling mediated by STING (stimulator of interferon genes, also known as MITA/ERIS/MYPS). STING resides in the endoplasmic reticulum and upon activation, forms dimers which assemble with MAVS, TBK-1 and IKKε, leading to IRF-3 activation and subsequent induction of interferon (IFN). We found that expression of the membrane anchored PLP domain from human HCoV-NL63 (PLP2-TM) or SARS-CoV (PLpro-TM) inhibits STING-mediated activation of IRF-3 nuclear translocation and induction of IRF-3 dependent promoters. Both catalytically active and inactive forms of CoV PLPs co-immunoprecipitated with STING

Uridylate-specific endoribonuclease (Replicase polyprotein 1ab, Severe acute respiratory syndrome-related coronavirus) down-regulates the activity of IFIH1 (indirect).
  Evidence (PMID 28158275; Homo sapiens): Here we show that the coronavirus endonuclease (EndoU) activity is key to prevent early induction of double-stranded RNA (dsRNA) host cell responses. Replication of EndoU-deficient coronaviruses is greatly attenuated in vivo and severely restricted in primary cells even during the early phase of the infection. Collectively our results demonstrate that the coronavirus EndoU efficiently prevents simultaneous activation of host cell dsRNA sensors, such as Mda5, OAS and PKR. It is thus tempting to propose that viral dsRNA represents the natural substrate of the coronavirus EndoU. However, it remains to be determined which kind of viral dsRNA is cleaved by the EndoU or triggers Mda5, OAS, and PKR activation.

M (Membrane protein, Severe acute respiratory syndrome coronavirus 2) down-regulates the activity of MAVS by binding.
  Evidence (PMID 33110251; Homo sapiens, HEK-293 cell): Here, we identified SARS-CoV-2 membrane glycoprotein M as a negative regulator of the innate immune response. We found that the M protein interacted with the central adaptor protein MAVS in the innate immune response pathways. This interaction impaired MAVS aggregation and its recruitment of downstream TRAF3, TBK1, and IRF3, leading to attenuation of the innate antiviral response. Our findings reveal a mechanism by which SARS-CoV-2 evades the innate immune response and suggest that the M protein of SARS-CoV-2 is a potential target for the development of SARS-CoV-2 interventions.

6 (ORF6 protein, Severe acute respiratory syndrome coronavirus 2) down-regulates the activity of DDX58 (indirect).
  Evidence (PMID 32529952; Homo sapiens): Orf6 of both SARS-CoV and SARS-CoV-2 were able to inhibit type I (IFNα2 and IFNβ) and type III (IFNλ1 and IFNλ2/3) interferons secretion into cell culture supernatant upon Sendai virus infection (Figure 2(I–L)).Interferon beta luciferase assay showed that orf6 of both viruses were able to effectively inhibit RIG-I induced interferon production (Figure 2(B)). These altogether supported the notion that SARS-CoV-2 is a potent interferon antagonist.

Non-structural protein 6 (Replicase polyprotein 1ab, Severe acute respiratory syndrome coronavirus 2) down-regulates the activity of TBK1 by binding.
  Evidence (PMID 32979938; Homo sapiens): We use unbiased screening to identify SARS-CoV-2 proteins that antagonize type I interferon (IFN-I) response. We found three proteins that antagonize IFN-I production via distinct mechanisms: nonstructural protein 6 (nsp6) binds TANK binding kinase 1 (TBK1) to suppress interferon regulatory factor 3 (IRF3) phosphorylation, nsp13 binds and blocks TBK1 phosphorylation, and open reading frame 6 (ORF6) binds importin Karyopherin α 2 (KPNA2) to inhibit IRF3 nuclear translocation. the results indicate that (1) nsp6 binds to TBK1 without affecting TBK1 phosphorylation, but the nsp6/TBK1 interaction decreases IRF3 phosphorylation, which leads to reduced IFN-β production; and (2) nsp13 binds and inhibits TBK1 phosphorylation, resulting in decreased IRF3 activation and IFN-β production (Figure 2F).

Helicase (Replicase polyprotein 1ab, Severe acute respiratory syndrome coronavirus 2) down-regulates the activity of TBK1 by binding.
  Evidence (PMID 32979938; Homo sapiens, HEK-293 cell): We use unbiased screening to identify SARS-CoV-2 proteins that antagonize type I interferon (IFN-I) response. We found three proteins that antagonize IFN-I production via distinct mechanisms: nonstructural protein 6 (nsp6) binds TANK binding kinase 1 (TBK1) to suppress interferon regulatory factor 3 (IRF3) phosphorylation, nsp13 binds and blocks TBK1 phosphorylation, and open reading frame 6 (ORF6) binds importin Karyopherin α 2 (KPNA2) to inhibit IRF3 nuclear translocation. the results indicate that (1) nsp6 binds to TBK1 without affecting TBK1 phosphorylation, but the nsp6/TBK1 interaction decreases IRF3 phosphorylation, which leads to reduced IFN-β production; and (2) nsp13 binds and inhibits TBK1 phosphorylation, resulting in decreased IRF3 activation and IFN-β production (Figure 2F).

N (Nucleoprotein, Severe acute respiratory syndrome-related coronavirus) down-regulates the activity of IRF3 (indirect).
  Evidence (PMID 17108024; Homo sapiens): The data presented here indicate that N protein inhibits interferon production, while ORF 3b and ORF 6 proteins are able to inhibit both interferon production and interferon signaling. IRF-3 activation is inhibited in cells that express ORF 3b, ORF 6, or N protein, and NF-κB is inhibited in cells expressing N protein.ORF 3b, ORF 6, and N proteins all effectively inhibit phosphorylation of IRF-3.SARS-CoV ORF 3b, ORF 6, and N proteins all inhibit activation of IRF-3 by phosphorylation and binding of IRF-3 to a promoter with IRF-3 binding sites.

N (Nucleoprotein, Severe acute respiratory syndrome-related coronavirus) down-regulates the activity of NfKb-p65/p50 (complex) (indirect).
  Evidence (PMID 17108024; Homo sapiens): The data presented here indicate that N protein inhibits interferon production, while ORF 3b and ORF 6 proteins are able to inhibit both interferon production and interferon signaling. IRF-3 activation is inhibited in cells that express ORF 3b, ORF 6, or N protein, and NF-κB is inhibited in cells expressing N protein.

N (Nucleoprotein, Severe acute respiratory syndrome-related coronavirus) represses the expression of Interferon-type-I (protein family) by transcriptional regulation (indirect).
  Evidence (PMID 17108024): The data presented here indicate that N protein inhibits interferon production, while ORF 3b and ORF 6 proteins are able to inhibit both interferon production and interferon signaling.

3b (ORF3b protein, Severe acute respiratory syndrome-related coronavirus) down-regulates the activity of IRF3 (indirect).
  Evidence (PMID 17108024; Homo sapiens): The data presented here indicate that N protein inhibits interferon production, while ORF 3b and ORF 6 proteins are able to inhibit both interferon production and interferon signaling. IRF-3 activation is inhibited in cells that express ORF 3b, ORF 6, or N protein, and NF-κB is inhibited in cells expressing N protein.ORF 3b, ORF 6, and N proteins all effectively inhibit phosphorylation of IRF-3.SARS-CoV ORF 3b, ORF 6, and N proteins all inhibit activation of IRF-3 by phosphorylation and binding of IRF-3 to a promoter with IRF-3 binding sites.

3b (ORF3b protein, Severe acute respiratory syndrome-related coronavirus) represses the expression of Interferon-type-I (protein family) by transcriptional regulation (indirect).
  Evidence (PMID 17108024): The data presented here indicate that N protein inhibits interferon production, while ORF 3b and ORF 6 proteins are able to inhibit both interferon production and interferon signaling.

6 (ORF6 protein, Severe acute respiratory syndrome-related coronavirus) down-regulates the activity of DDX58 (indirect).
  Evidence (PMID 32529952; Homo sapiens): Orf6 of both SARS-CoV and SARS-CoV-2 were able to inhibit type I (IFNα2 and IFNβ) and type III (IFNλ1 and IFNλ2/3) interferons secretion into cell culture supernatant upon Sendai virus infection (Figure 2(I–L)).Interferon beta luciferase assay showed that orf6 of both viruses were able to effectively inhibit RIG-I induced interferon production (Figure 2(B)). These altogether supported the notion that SARS-CoV-2 is a potent interferon antagonist.

6 (ORF6 protein, Severe acute respiratory syndrome-related coronavirus) down-regulates the activity of IRF3 (indirect).
  Evidence (PMID 17108024; Homo sapiens): The data presented here indicate that N protein inhibits interferon production, while ORF 3b and ORF 6 proteins are able to inhibit both interferon production and interferon signaling. IRF-3 activation is inhibited in cells that express ORF 3b, ORF 6, or N protein, and NF-κB is inhibited in cells expressing N protein.ORF 3b, ORF 6, and N proteins all effectively inhibit phosphorylation of IRF-3.SARS-CoV ORF 3b, ORF 6, and N proteins all inhibit activation of IRF-3 by phosphorylation and binding of IRF-3 to a promoter with IRF-3 binding sites.

6 (ORF6 protein, Severe acute respiratory syndrome-related coronavirus) represses the expression of Interferon-type-I (protein family) by transcriptional regulation (indirect).
  Evidence (PMID 17108024): The data presented here indicate that N protein inhibits interferon production, while ORF 3b and ORF 6 proteins are able to inhibit both interferon production and interferon signaling.

9b (ORF9b protein, Severe acute respiratory syndrome-related coronavirus) destabilizes MAVS (indirect).
  Evidence (PMID 25135833; Homo sapiens): SARS-coronavirus Open Reading frame-9b Suppresses Innate Immunity by Targeting Mitochondria and the MAVS/TRAF3/TRAF6 Signalosome. Acting on mitochondria, ORF-9b targets the mitochondrial-associated adaptor molecule MAVS signalosome by usurping PCBP2 and the HECT domain E3 ligase AIP4 to trigger the degradation of MAVS, TRAF3, and TRAF 6.

8a (ORF8a protein, Severe acute respiratory syndrome-related coronavirus) down-regulates the activity of IRF3 by binding.
  Evidence (PMID 29294448; Homo sapiens): Accessory proteins 8b and 8ab of severe acute respiratory syndrome coronavirus suppress the interferon signaling pathway by mediating ubiquitin-dependent rapid degradation of interferon regulatory factor 3.We also found that proteins 8b and 8ab could physically interact with IRF3. Overexpression of 8b and 8ab resulted in the reduction of poly (I:C)-induced IRF3 dimerization and inhibition of the IFN-β signaling pathway.

8b (ORF8b protein, Severe acute respiratory syndrome-related coronavirus) down-regulates the activity of IRF3 by binding.
  Evidence (PMID 29294448; Homo sapiens): Accessory proteins 8b and 8ab of severe acute respiratory syndrome coronavirus suppress the interferon signaling pathway by mediating ubiquitin-dependent rapid degradation of interferon regulatory factor 3.We also found that proteins 8b and 8ab could physically interact with IRF3. This counteracting effect was partially mediated by protein 8b/8ab-induced degradation of IRF3 in a ubiquitin-proteasome-dependent manner. Taken together, we propose that SARS-CoV may exploit the unique functions of proteins 8b and 8ab as novel mechanisms to overcome the effect of IFN response during virus infection..

Viral_replication (stimulus) up-regulates Viral_dsRNA (stimulus) (indirect).
  Evidence (PMID 31226023; Homo sapiens): Double-stranded RNA (dsRNA), a common intermediate during the replication of DNA and RNA viruses.

DDX58 (Antiviral innate immune response receptor RIG-I) up-regulates the activity of MAVS by binding.
  Evidence (PMID 19052324; Homo sapiens): Initially, RIG-I and MDA5 sense dsRNA in the cytoplasm, produced as a by-product of RNA virus replication.Once one or both of these sensors are activated, they interact with a mitochondrial membrane protein called MAVS (mitochondrial antiviral) (also called IPS1, Cardif, and VISA). They signal to the mitochondrial membrane protein MAVS, which in turn activates the kinases TBK1 and IKKɛ.

IKBKE (Inhibitor of nuclear factor kappa-B kinase subunit epsilon) up-regulates the activity of NfKb-p65/p50 (complex) by phosphorylation.
  Evidence (PMID 15489227; Homo sapiens): Constitutive and interleukin-1-inducible Phosphorylation of p65 NF-{kappa}B at Serine 536 Is Mediated by Multiple Protein Kinases Including I{kappa}B Kinase (IKK)-{alpha}, IKK{beta}, IKK{epsilon}, TRAF Family Member-Associated (TANK)-binding Kinase 1 (TBK1). Overexpressed ikkepsilon and tbk1 phosphorylate ser-536 in vivo and in vitro.

IKBKE up-regulates the activity of IRF3 by phosphorylation at Ser386 (ARVGGASsLENTVDL), Thr404 (NSHPLSLtSDQYKAY), Ser398 (VDLHISNsHPLSLTS), Ser402 (ISNSHPLsLTSDQYK), Ser385 (MARVGGAsSLENTVD), Ser396 (NTVDLHIsNSHPLSL), Ser405 (SHPLSLTsDQYKAYL).
  Evidence (PMID 18440553; in vitro): Virus-induced phosphoactivation of irf-3, thought to be mediated directly or indirectly by ikk? And/or tbk1 occurs in the c-terminal region of irf-3 at seven ser/thr residues, 385sslentvdlhisnshplslts405 (fig. 1a).Within This region, irf-3 has two phosphorylation sites: site 1 includes ser385 and ser386, whereas site 2 includes ser396, ser398, ser402, ser405, and thr404.
  Evidence (PMID 18440553; in vitro): Virus-induced phosphoactivation of irf-3, thought to be mediated directly or indirectly by ikkepsilon And/or tbk1 occurs in the c-terminal region of irf-3 at seven ser/thr residues, 385sslentvdlhisnshplslts405 (fig. 1a).Within This region, irf-3 has two phosphorylation sites: site 1 includes ser385 and ser386, whereas site 2 includes ser396, ser398, ser402, ser405, and thr404.

IKBKE up-regulates the activity of IKBKE by phosphorylation at Thr501 (ELRSRLRtLAEVLSR).
  Evidence (PMID 24882218; Homo sapiens, A-549 cell): As previously reported, IKKε underwent rapid activation by auto-phosphorylation on T501 upon IFNβ treatment of control A549 cells, which was impaired by TRIM6si (Figure 4D)

IKBKE up-regulates the activity of TBK1 by binding.
  Evidence (PMID 24622840; Homo sapiens): STING recruits TBK1 and IKKε and forms the TBK1-IKKε complex via the association with TRAF3. The TBK1 complex induces the phosphorylation, dimerization, and nuclear translocation of IRF3.

IRF3 (Interferon regulatory factor 3) increases the expression of Interferon-type-I (protein family) by transcriptional regulation (indirect).
  Evidence (PMID 20610653; Mus musculus): Type 1 IFNs are induced in a cell type-specific manner through Toll-like receptor and RIG-I-like receptor pathways, both of which activate interferon regulatory factors (IRFs) and nuclear factor _B (NF-_B) transcription factors.

IRF3 up-regulates Immune_response (phenotype) (indirect).
  Evidence (PMID 12692549; Homo sapiens): The transcription factors interferon regulatory factor 3 (IRF3) and NF-B are required for the expression of many genes involved in the innate immune response.

MAVS (Mitochondrial antiviral-signaling protein) up-regulates the activity of STING1 by binding.
  Evidence (PMID 24622840; Homo sapiens): MAVS also interacts with STING that locates at the ER (endoplasmic reticulum), and induces the ubiquitination and dimerization of STING. The activated STING recruits TBK1 and IRF3 and contributes to the phosphorylation of IRF3 mediated by TBK1.

MAVS up-regulates the activity of TBK1 by binding.
  Evidence (PMID 25636800; Homo sapiens): After ligand binding, cGAS and RIG-I signal through respective adaptor proteins STING and MAVS to recruit the kinases IKK and TBK1, which then activate the transcription factors NF-κB and interferon regulatory factor 3 (IRF3), respectively.

MAVS up-regulates the activity of IKBKE by binding.
  Evidence (PMID 25636800; Homo sapiens): After ligand binding, cGAS and RIG-I signal through respective adaptor proteins STING and MAVS to recruit the kinases IKK and TBK1, which then activate the transcription factors NF-κB and interferon regulatory factor 3 (IRF3), respectively.

MAVS up-regulates the activity of IRF3 by binding.
  Evidence (PMID 25636800; Homo sapiens): Phosphorylated MAVS and STING then bind to a positively charged surface of interferon regulatory factor 3 (IRF3) and thereby recruit IRF3 for its phosphorylation and activation by TBK1.

STING1 (Stimulator of interferon genes protein) up-regulates the activity of TBK1 by binding.
  Evidence (PMID 24622840; Homo sapiens): MAVS also interacts with STING that locates at the ER (endoplasmic reticulum), and induces the ubiquitination and dimerization of STING. The activated STING recruits TBK1 and IRF3 and contributes to the phosphorylation of IRF3 mediated by TBK1.

IFIH1 (Interferon-induced helicase C domain-containing protein 1) up-regulates the activity of MAVS by binding.
  Evidence (PMID 19052324; Homo sapiens): Initially, RIG-I and MDA5 sense dsRNA in the cytoplasm, produced as a by-product of RNA virus replication.Once one or both of these sensors are activated, they interact with a mitochondrial membrane protein called MAVS (mitochondrial antiviral) (also called IPS1, Cardif, and VISA). They signal to the mitochondrial membrane protein MAVS, which in turn activates the kinases TBK1 and IKKɛ.

TBK1 (Serine/threonine-protein kinase TBK1) up-regulates the activity of IRF3 by phosphorylation at Ser405 (SHPLSLTsDQYKAYL), Ser396 (NTVDLHIsNSHPLSL), Ser386 (ARVGGASsLENTVDL), Ser398 (VDLHISNsHPLSLTS), Ser402 (ISNSHPLsLTSDQYK), Ser385 (MARVGGAsSLENTVD), Thr404 (NSHPLSLtSDQYKAY).
  Evidence (PMID 18440553; in vitro): Virus-induced phosphoactivation of irf-3, thought to be mediated directly or indirectly by ikk? And/or tbk1 occurs in the c-terminal region of irf-3 at seven ser/thr residues, 385sslentvdlhisnshplslts405 (fig. 1a).Within This region, irf-3 has two phosphorylation sites: site 1 includes ser385 and ser386, whereas site 2 includes ser396, ser398, ser402, ser405, and thr404.
  Evidence (PMID 14679297; Homo sapiens, T-lymphocyte): We show that purified recombinant ikk-epsilon and tbk1 directly phosphorylate the critical serine residues in irf3 allowing its translocation into the nucleus and production of interferon type i.
  Evidence (PMID 24622840; Homo sapiens): STING recruits TBK1 and IKKε and forms the TBK1-IKKε complex via the association with TRAF3. The TBK1 complex induces the phosphorylation, dimerization, and nuclear translocation of IRF3.

TBK1 up-regulates the activity of STING1 by phosphorylation at Ser358 (VPSTSTMsQEPELLI).
  Evidence (PMID 18818105; Homo sapiens, HEK-293 cell): MITA was phosphorylated by TBK1, which is required for MITA-mediated activation of IRF3. Our results suggest that MITA is a critical mediator of virus-triggered IRF3 activation and IFN expression and further demonstrate the importance of certain mitochondrial proteins in innate antiviral immunity. Consistent with its inability to activate IRF-E, the mutation of S358 to alanine impaired the ability of MITA to interact with TBK1 and to enhance the interaction between TBK1 and IRF3

TBK1 up-regulates the activity of IKBKE by binding.
  Evidence (PMID 18353649; Homo sapiens): Whereas nemo assembles some but not all ikk complexes [12,13], recent reports provide strong experimental evidence for a role of tank [also called traf-interacting protein (i-traf)], nak-associated protein (nap1) and similar to nap1 tbk1 adaptor (sintbad) in the assembly of tbk1 and ikk-e kinase complexes that phosphorylate irf3 and irf7 and promote type i ifn gene induction

TBK1 up-regulates the activity of NfKb-p65/p50 (complex) by phosphorylation.
  Evidence (PMID 15489227; Homo sapiens): Constitutive and interleukin-1-inducible Phosphorylation of p65 NF-{kappa}B at Serine 536 Is Mediated by Multiple Protein Kinases Including I{kappa}B Kinase (IKK)-{alpha}, IKK{beta}, IKK{epsilon}, TRAF Family Member-Associated (TANK)-binding Kinase 1 (TBK1). Overexpressed ikkepsilon and tbk1 phosphorylate ser-536 in vivo and in vitro.

TBK1 down-regulates the activity of RIPK1 by phosphorylation at Thr189 (TAKKNGGtLYYMAPE).
  Evidence (PMID 30146158; Homo sapiens): Our data clearly indicate that TBK1 can directly phosphorylate RIPK1 at T189. TBK1 inhibits RIPK1 by direct phosphorylation.

NfKb-p65/p50 (complex: NFKB1, RELA) increases the expression of Interferon-type-I (protein family) by transcriptional regulation (indirect).
  Evidence (PMID 20610653; Mus musculus): Type 1 IFNs are induced in a cell type-specific manner through Toll-like receptor and RIG-I-like receptor pathways, both of which activate interferon regulatory factors (IRFs) and nuclear factor _B (NF-_B) transcription factors.

NfKb-p65/p50 (complex) up-regulates Inflammation (phenotype) (indirect).
  Evidence (PMID 25309941): Following GSK3β activation, NF-κB is translocated from the cytoplasm to the nucleus and binds transcriptional sites with CBP leading to an increase in the transcription of pro-inflammatory cytokines (IL-1β, TNF-α, and IL-6).
  Evidence (PMID 24168260; Homo sapiens): NF-κB, which can be activated by mitogen-activated protein kinases (MAPKs) (12), is responsible for the transcription of inflammatory factors and profibrotic cytokines, which promote an inflammatory response and fibrosis
  Evidence (PMID 20457564; Homo sapiens): The nuclear factor NF-kappaB pathway has long been considered a prototypical proinflammatory signaling pathway, largely based on the role of NF-kappaB in the expression of proinflammatory genes including cytokines, chemokines, and adhesion molecules.

NfKb-p65/p50 (complex) up-regulates Immune_response (phenotype) (indirect).
  Evidence (PMID 12692549; Homo sapiens): The transcription factors interferon regulatory factor 3 (IRF3) and NF-B are required for the expression of many genes involved in the innate immune response.

Viral_dsRNA (stimulus) up-regulates DDX58.
  Evidence (PMID 19052324; Homo sapiens): Initially, RIG-I and MDA5 sense dsRNA in the cytoplasm, produced as a by-product of RNA virus replication.Once one or both of these sensors are activated, they interact with a mitochondrial membrane protein called MAVS (mitochondrial antiviral) (also called IPS1, Cardif, and VISA). They signal to the mitochondrial membrane protein MAVS, which in turn activates the kinases TBK1 and IKKɛ.

Viral_dsRNA (stimulus) up-regulates IFIH1.
  Evidence (PMID 19052324; Homo sapiens): Initially, RIG-I and MDA5 sense dsRNA in the cytoplasm, produced as a by-product of RNA virus replication.Once one or both of these sensors are activated, they interact with a mitochondrial membrane protein called MAVS (mitochondrial antiviral) (also called IPS1, Cardif, and VISA). They signal to the mitochondrial membrane protein MAVS, which in turn activates the kinases TBK1 and IKKɛ.

Viral_dsRNA (stimulus) up-regulates DDX1 (indirect).
  Evidence (PMID 21703541; Mus musculus): We demonstrated here that DDX1-DDX21-DHX36 represents a dsRNA sensor that uses the adaptor molecule TRIF to activate the NF-κB pathway and type I IFN responses in dendritic cells. Our study suggests that the DDX1-DDX21-DHX36 complex represents this missing poly I:C sensor, which uses DDX1 to bind poly I:C and uses DDX21 and DXH36 to bind TRIF. Poly I:C is a synthetic form of RNA that mimics double-stranded viral RNA.

RIPK1 (Receptor-interacting serine/threonine-protein kinase 1) up-regulates the activity of TBK1 by phosphorylation.
  Evidence (PMID 36198273; Homo sapiens): Additionally, RIPK1-dependent hyper-phosphorylation of TBK1 in Casp8 Ripk3 cells occurred during MNV-1 infection (Figure 4F). RIPK1 and its kinase activity were required to promote increased TBK1 phosphorylation in the absence of caspase-8 (Figure 3E), suggesting that RIPK1 may promote TBK1 activation.

RIPK1 up-regulates the activity of RIPK1 by phosphorylation at Ser161 (IADLGLAsFKMWSKL), Ser20 (KSSDFLEsAELDSGG), Ser14 (LNVIKMKsSDFLESA), Ser15 (NVIKMKSsDFLESAE), Ser166 (LASFKMWsKLNNEEH).
  Evidence (PMID 18408713; in vitro): These data suggest that Ser14/15, Ser20, Ser161 and Ser166 represent autophosphorylation sites in vitro, detected in the RIP1 kinase assay (Fig. 1)

RIPK1 up-regulates the activity of IKK-complex (complex) by binding.
  Evidence (PMID 10795740; Mus musculus, fibroblast): We found that TNF-R1-mediated IKK activation requires both RIP and TRAF2 proteins. Although TRAF2 or RIP can be independently recruited to the TNF-R1 complex, neither one of them alone is capable of transducing the TNF signal that leads to IKK activation

DDX1 (ATP-dependent RNA helicase DDX1) up-regulates the activity of DDX21 by binding.
  Evidence (PMID 21703541; Mus musculus): We demonstrated here that DDX1-DDX21-DHX36 represents a dsRNA sensor that uses the adaptor molecule TRIF to activate the NF-κB pathway and type I IFN responses in dendritic cells. Our study suggests that the DDX1-DDX21-DHX36 complex represents this missing poly I:C sensor, which uses DDX1 to bind poly I:C and uses DDX21 and DXH36 to bind TRIF. Poly I:C is a synthetic form of RNA that mimics double-stranded viral RNA.

DDX21 (Nucleolar RNA helicase 2) up-regulates the activity of TICAM1 by binding.
  Evidence (PMID 21703541; Mus musculus): We demonstrated here that DDX1-DDX21-DHX36 represents a dsRNA sensor that uses the adaptor molecule TRIF to activate the NF-κB pathway and type I IFN responses in dendritic cells. Our study suggests that the DDX1-DDX21-DHX36 complex represents this missing poly I:C sensor, which uses DDX1 to bind poly I:C and uses DDX21 and DXH36 to bind TRIF. Poly I:C is a synthetic form of RNA that mimics double-stranded viral RNA.

IKK-complex (complex: IKBKB, CHUK, IKBKG) up-regulates NfKb-p65/p50 (complex) by phosphorylation.
  Evidence (PMID 15489227; Homo sapiens): Chromatographic fractionation of cell extracts allowed the identification of two distinct enzymatic activities phosphorylating ser-536. Peak 1 represents an unknown kinase, whereas peak 2 contained ikkalpha, ikkbeta, ikkepsilon, and tbk1. collectively, our results provide evidence for at least five kinases that converge on ser-536 of p65 and a novel function for this phosphorylation site in the recruitment of components of the basal transcriptional machinery to the interleukin-8 promoter.
  Evidence (PMID 19609947; Homo sapiens, HEK-293 cell): Our data suggest that the stimulation of nfkb by akt is dependent on the phosphorylation of p65 at s534, mediated by ikk (ikb kinase) alfa and beta.

IKK-complex (complex) down-regulates IKK-complex (complex) by phosphorylation.
  Evidence (PMID 10195894; Homo sapiens): Once activated, ikkbeta autophosphorylated at a carboxyl-terminal serine cluster. Such phosphorylation decreased ikk activity and may prevent prolonged activation of the inflammatory response

TICAM1 (TIR domain-containing adapter molecule 1) up-regulates the activity of TBK1 by binding.
  Evidence (PMID 14530355; Homo sapiens, HEK-293 cell): Toll/il-1 receptor domain-containing adaptor inducing ifn-beta (trif) associates with tnf receptor-associated factor 6 and tank-binding kinase 1, and activates two distinct transcription factors, nf-kappa b and ifn-regulatory factor-3, in the toll-like receptor signaling

TICAM1 up-regulates the activity of RIPK1 by binding.
  Evidence (PMID 20404851; Homo sapiens): TRIF also recruits the adaptor RIP1 through the distinct RIP homotypic interaction motif. RIP1 undergoes K63-linked polyubiquitination after stimulation by TLR3 agonists, and this modification is required for NF-_B activation.

Genes: 3b, 6, 8a, 8b, 9b, CHUK, DDX1, DDX21, IFIH1, IFNA1, IFNA10, IFNA14, IFNA16, IFNA17, IFNA2, IFNA21, IFNA4, IFNA5, IFNA6, IFNA7, IFNA8, IFNB1, IFNK, IFNW1, IKBKB, IKBKE, IKBKG, IRF3, M, MAVS, N, NFKB1, ORF4b, RELA, RIGI, RIPK1, STING1, TBK1, TICAM1, rep